# L10_leader regulon

Organism: Herpetosiphon aurantiacus ATCC 23779
Source: RegPrecise 3
Regulator type: RNA regulatory element
Size: 2 genes in 1 operons
Method: comparative genomics reconstruction; positions are relative to the first gene's start codon

Regulated operons:
- rplJ-rplL. Element: CGGTACAAGAAATAC... at -175 (score 62.6). Genes: rplJ (Haur_0140): LSU ribosomal protein L10p (P0); rplL (Haur_0141): LSU ribosomal protein L7/L12 (P1/P2).

Biological process: Ribosome biogenesis
Regulator family: RF00557
Regulog: L10_leader - Chloroflexia
